MCM9
Organism: Homo sapiens

Complexes listed under this subunit:
MCM9 x2 [PDB; PDB:7dpd]
HROB, MCM9, MCM8 [KEGG-MEDICUS]
MCM8-MCM9 DNA helicase complex: MCM9 x3, MCM8 x3 [ComplexPortal, PDB, hu.MAP, hu.MAP2, hu.MAP3; PMID 30743181, 14755292, 26300262; PDB:7yox, PDB:7wi7, PDB:8s91, PDB:8s94, PDB:8s92]